MNXR184843: reaction in the MetaNetX namespace

Reaction: 2 FERRICYTOCHROME-B5 (MNXM726595) + 7alpha,12alpha-dihydroxycholest-4-en-3-one (MNXM741570) + H2O (WATER) = 2 FERROCYTOCHROME-B5 (MNXM726613) + 7alpha-hydroxycholest-4-en-3-one (MNXM730346) + O2 (MNXM735438)
Not balanced or not checked.
Compounds:
- FERRICYTOCHROME-B5 (MNXM726595; seedM:cpd27029), C34H30FeN4O4*, charge -1, SMILES [*][Fe-]123N4C5=CC6=C(C=C)C(C)=C(C=C7C(C)=C(CCC(=O)[O-])C(=[N+]71)[CH+]C1=C(CCC(=O)[O-])C(C)=C(C=C4C(C=C)=C5C)N12)N63
- 7alpha,12alpha-dihydroxycholest-4-en-3-one (MNXM741570; chebi:28477), C27H44O3, charge 0, SMILES CC(C)CCC[C@@H](C)[C@H]1CC[C@H]2[C@@H]3[C@H](O)CC4=CC(=O)CC[C@]4(C)[C@H]3C[C@H](O)[C@]12C
- H2O (WATER; mnx:WATER), H2O, charge 0, SMILES [H]O[H]
- FERROCYTOCHROME-B5 (MNXM726613; seedM:cpd27031), C34H30FeN4O4*, charge -2, SMILES [*][Fe-2]123N4C5=CC6=C(C=C)C(C)=C(C=C7C(C)=C(CCC(=O)[O-])C(=[N+]71)[CH+]C1=C(CCC(=O)[O-])C(C)=C(C=C4C(C=C)=C5C)N12)N63
- 7alpha-hydroxycholest-4-en-3-one (MNXM730346; chebi:17899), C27H44O2, charge 0, SMILES CC(C)CCC[C@@H](C)[C@H]1CC[C@H]2[C@@H]3[C@H](O)CC4=CC(=O)CC[C@]4(C)[C@H]3CC[C@]12C
- O2 (MNXM735438; chebi:15379), O2, charge 0, SMILES O=O
EC numbers: 1.14.18.8 (Transferred entry: 1.14.14.139)

The same reaction in each source database:
- ModelSEED rxn42887: O2 + 2 H+ + 7alpha-Hydroxycholest-4-en-3-one + 2 FERROCYTOCHROME-B5 = H2O + 7alpha,12alpha-Dihydroxycholest-4-en-3-one + 2 FERRICYTOCHROME-B5
